Pathway figure: The action of PML on metabolism
Paper: Ablation of Promyelocytic Leukemia Protein (PML) Re-patterns Energy Balance and Protects Mice from Obesity Induced by a Western Diet. Xiwen Cheng, et al. J Biol Chem. 2013 Oct 11;288(41):29746-29759. PMC3795272, F9
Text mining of the figure suggests these Homo sapiens genes: PRKAA2, SREBF1, PRKAA1, ACACA, PRKAB1, PRKAG3, PRKAB2, IK, PRKAG1, ACACB, NFKB1, PML, PRKAG2, NBN

Caption: Model for the action of PML on metabolism. A, a model by which PML NBs modulate energy homeostasis. PML is primarily enriched in PML NBs, where transcription factors (TF) or cofactors reside. In response to extracellular stimuli such as nutritional stress, changes in the composition of PML NBs alter the activities of the transcription factors, such as PPARs (, ), NF-κB (), FOXO1 (), and possibly SREBP1, which in turn regulate the expression of genes involved in metabolism or inflammatory responses. PML cross-talks with the AMPK pathway and modulates mitochondrial function through mechanisms yet to be elucidated. Possibly, other unidentified mechanisms also exist. Notably, the modulation of metabolism by PML NBs is probably tissue-specific. B, specific metabolic alterations that are induced by the deletion of the gene for PML. PML ablation in mice results in an elevated activity of AMPK in the liver and skeletal muscle. The AMPK pathway is activated after increased energy expenditure (or energy deficiency) such as starvation or exercise. AMPK activation leads to increased fatty acid oxidation, which is observed in PML KO mice, indicated by a decreased RER when feeding a normal chow diet ad libitum. Presumably, the altered pattern of gene expression in key metabolic tissues of PML KO mice predisposes them to increased fatty acid oxidation, which protects the mice from obesity induced by feeding a Western diet.
